Schematic depicting the proposed mechanism of neuritin inhibition of the Notch pathway to promote neurite growth
Neuritin Inhibits Notch Signaling through Interacted with Neuralized to Promote the Neurite Growth. Pan Zhang, et al. Front Mol Neurosci. 2017;10:179. PMC5462965, F6
